irbesartan
Type: synthetic organic, approved drug

Targets:
- AT1 receptor [AGTR1] (antagonist, selective; pIC50 8.7-8.8; human; PMID 10193788)
- Sodium/bile acid and sulphated solute cotransporter 1 [SLC10A1] (inhibitor, inhibition, non-selective; pKi 4.9; human; PMID 23339484)